Text mining of the figure suggests these Homo sapiens genes: CTNNB1, CDH1, APC, LRP6, LRP5
Text mining of the figure suggests these Mus musculus genes: Ctnnb1, Cdh1, Apc, Lrp6, Lrp5

Caption: Proposed interaction of adherens junction proteins and Kaiso in the Wnt signaling pathway and epithelial barrier stability. (A) In the absence of Wnt signaling, β-catenin and p120ctn bind E-cadherin at the membrane, providing stability to E-cadherin at the plasma membrane. Cytosolic β-catenin is phosphorylated and targeted for degradation by the destruction complex. In the nucleus, Kaiso binds to the promoter region of target genes β-catenin (CTNNB1), E-cadherin (CDH1), Siamois and matrilysin (mmp7) repressing their transcription. Kaiso also binds to β-catenin, preventing its interaction with TCF/LEF. (B) Activation of the canonical Wnt signaling pathway inactivates the destruction complex, resulting in cytosolic accumulation and nuclear translocation of β-catenin. Wnt signaling also triggers CK1, a component of the destruction complex, to phosphorylate p120ctn. Phosphorylated p120ctn then dissociates from E-cadherin and translocates to the nucleus where it relieves Kaiso-mediated regulation of genes. Reduced E-cadherin-associated p120ctn at the plasma membrane results in increased E-cadherin degradation, leading to defective cell adhesion and increased permeability in the epithelial barrier. Given that nuclear p120ctn blocks Kaiso’s DNA binding domain, we propose that this Wnt signal may be a potential mechanism by which p120ctn attenuates Kaiso-mediated regulation of its target genes promoter. Additionally, this may be a potential mechanism by which Wnt signaling promotes the association between β-catenin and TCF/LEF, alleviating Kaiso’s inhibition of this heterodimer formation, and thus activating Wnt target genes.
Paper: Adherens junction proteins on the move—From the membrane to the nucleus in intestinal diseases. Lindyann R. Lessey, et al. Front Cell Dev Biol. 2022;10:998373. PMC9581404, F3
Pathway figure: Adherens junction proteins on the move—From the membrane to the nucleus in intestinal diseases
